One subsystem of OptFlux repository model iAL1006, a genome-scale metabolic model of an organism that the file does not name: 5 reactions.

Boundary reactions, extracellular, leaves the system: 2-oxy-but-3-enoate_C4H4O3; artificial penicillin; artificial protein.

Boundary reactions, cytosol, leaves the system: glycine betaine_C5H11NO2; aminoacetaldehyde_C2H5NO.

Subsystem: Exchange reactions (artificial)